Organism: Homo sapiens
Specific function: Phosphatidylinositol 3,4,5-trisphosphate-dependent GTPase-activating protein that modulates actin cytoskeleton remodeling by regulating ARF and RHO family members. Is activated by phosphatidylinositol 3,4,5-trisphosphate (PtdIns(3,4,5)P3) binding. Can be activated by phosphatidylinositol 3,4-bisphosphate (PtdIns(3,4,5)P2) binding, albeit with lower efficiency. Has a preference for ARF1 and ARF5 (By similarity).
Domains: PH (PF00169), RA (PF00788), SAM_1 (PF00536), RhoGAP (PF00620), ArfGap (PF01412)

## Associated metabolites
Phosphatidylinositol 3,4,5-trisphosphate

## Pathways
Endocytosis (map04144)

## Gene Ontology
Biological process: regulation of small GTPase mediated signal transduction; negative regulation of stress fiber assembly; positive regulation of epidermal growth factor receptor signaling pathway; positive regulation of receptor recycling; positive regulation of GTPase activity; positive regulation of filopodium assembly; actin filament reorganization involved in cell cycle; regulation of cell shape; signal transduction; regulation of cellular component movement
Cellular component: Golgi apparatus; intracellular membrane-bounded organelle; nucleoplasm; trans-Golgi network; Golgi cisterna membrane; cytoplasmic vesicle; plasma membrane; cytosol
Molecular function: metal ion binding; type 1 angiotensin receptor binding; GTPase activator activity; phosphatidylinositol-3,4,5-trisphosphate binding

## References
PMID 15489334, PMID 18669648, PMID 19690332, PMID 17081983, PMID 12168954, PMID 18220336, PMID 16554811, PMID 9872452, PMID 20068231, PMID 23186163, PMID 21269460, PMID 11804590, PMID 18165900

Protein: Arf-GAP with Rho-GAP domain, ANK repeat and PH domain-containing protein 1 (gene ARAP1, UniProt Q96P48, HMDBP14131); also called Centaurin-delta-2, Cnt-d2